# yfjI

Organism: Escherichia coli K-12 MG1655
Source: RegulonDB 14.5
Location: 2758985-2760394, forward strand
Promoter sequences: the transcription start is the capital letter

Genes in order:
1. yfjI (b2625): CP4-57 prophage; DUF3987 domain-containing protein YfjI

Transcription units:
- yfjI; repressed by Nac. Weak evidence.
